P38/mapk pathway
Role of Lnc-RNAs in the Pathogenesis and Development of Diabetic Retinopathy. Sofia Perisset, et al. Int J Mol Sci. 2023 Sep;24(18):13947. PMC10531058, F3

The P38/mapk pathway. A Mitogen-activated protein (MAP) kinase pathway plays an important role in regulating many cellular processes including inflammation, cell differentiation, cell growth and death. Role of Lnc-RNAs MALAT1 and HOTTIP.

Possible Homo sapiens genes, matched automatically to the figure's text: MALAT1, HOTTIP, MAPK1, MAPK3, MAPK11, MAPK12, MAPK13, MAPK14, MAPK8, MAPK9, MAPK10, CRK, AIMP2, GRAP2, AHSA1, POLDIP2
